OR56B1 (olfactory receptor, family 56, subfamily B, member 1)
Signalling relations curated in SPIKE. Organism: Homo sapiens.

- Member of: Olfactory receptors-F56 (family)